Relations of Homo sapiens NUDT9 in HumanCyc, through Pathway Commons
The pairs below are inferred automatically from reactions and complexes. Any citations are for those, not for the pair itself.

NUDT9 catalyses a step that follows the step catalysed by ADPRH; ADPRS; BST1; CD38 [PMID 8253715]; PARG.
NUDT9 catalyses a step that precedes the step catalysed by AK1; AK2; AK3 [PMID 218813, 12427752, 12948489]; AK4; AK5 [PMID 10215863]; AK7; AK8; AMPD1; AMPD2 [PMID 7646062, 15646034]; AMPD3; NT5C1A [PMID 8967393, 11133996]; NT5C1B; NT5C2; NT5C3A; NT5E; PUS3; PUS7; TRUB1.
NUDT9 controls consumption of ADP-D-ribose(2-) [PMID 12427752, 12948489].
NUDT9 controls production of D-ribofuranose 5-phosphate(2-) [PMID 12427752, 12948489]; adenosine 5'-monophosphate(2-) [PMID 12427752, 12948489].